# PYC2, pyruvate carboxylase 2 (Saccharomyces cerevisiae S288c)

Lipid-related gene in the LIPID MAPS Proteome Database (LMP006931). Gene ID 852519. UniProt P32327.

Synonyms: -
Alternate names: pyruvate carboxylase 2
EC Number: 6.4.1.1
Catalytic Activity: ATP + pyruvate + HCO(3)(-) = ADP + phosphate + oxaloacetate.
Cofactor: Name=biotin; Xref=ChEBI:CHEBI:57586; Note=Biotin.;
Cofactor: Name=Zn(2+); Xref=ChEBI:CHEBI:29105;
Function: Pyruvate carboxylase catalyzes a 2-step reaction, involving the ATP-dependent carboxylation of the covalently attached biotin in the first step and the transfer of the carboxyl group to pyruvate in the second.
Induction: By glucose.
Pathway: Carbohydrate biosynthesis; gluconeogenesis.
Similarity: Contains 1 ATP-grasp domain. {ECO:0000255 PROSITE- ProRule:PRU00409}.
Similarity: Contains 1 biotin carboxylation domain. {ECO:0000305}.
Similarity: Contains 1 biotinyl-binding domain. {ECO:0000255 PROSITE-ProRule:PRU01066, ECO:0000305}.
Similarity: Contains 1 carboxyltransferase domain. {ECO:0000305}.
Subcellular Location: Cytoplasm.
Subunit: Homotetramer.
KEGG pathways: Carbon metabolism; Citrate cycle (TCA cycle)
BioCyc pathways: Y-YEASTTCA cycle, aerobic respiration
GO function: ATP binding (IEA); biotin carboxylase activity (IEA); DNA binding (IEA); metal ion binding (IEA); pyruvate carboxylase activity (IMP)
GO process: gluconeogenesis (IMP)
GO component: cytosol (IDA)
Domains: ATP-grasp fold; ATP-grasp fold, subdomain 1; ATP-grasp fold, subdomain 2; Aldolase-type TIM barrel; Biotin carboxylase, C-terminal; Biotin carboxylation domain; Biotin-binding site; Biotin/lipoyl attachment; Carbamoyl-phosphate synthase, large subunit, N-terminal; Carbamoyl-phosphate synthetase large subunit-like, ATP-binding domain; Carboxylase, conserved domain; Homeodomain-like; Pre-ATP-grasp domain; Pyruvate carboxylase; Pyruvate carboxyltransferase; Rudiment single hybrid motif; Single hybrid motif